Target: ZNF34
Organism: Homo sapiens
Identifier: Q8IZ26
Protein name: Zinc finger protein 34

Regulation collected from pathway and interaction resources:
AR (Androgen receptor) regulates transcription of ZNF34 [HTRIdb; PMID 20610535]

Intercellular roles and location: intracellular